Organism: Pseudomonas aeruginosa UCBPP-PA14
EC: 2.1.2.3; 3.5.4.10

Reactions catalysed
Tetrahydrofolic acid + FAICAR => 10-Formyltetrahydrofolate + 1-(5'-Phosphoribosyl)-5-amino-4-imidazolecarboxamide

Enzyme or complex: phosphoribosylaminoimidazolecarboxamide formyltransferase (Bifunctional purine biosynthesis protein PurH, purH, UniProt Q02FG6)